Nemiralisib (USAN/INN)
KEGG drug D11267

Properties
  Formula: C26H28N6O
  Exact mass: 440.2325
  Mol weight: 440.54

Efficacy
  Antiasthmatic, Anti-inflammatory, Phosphatidylinositol 3-kinase inhibitor

Targets
  PIK3CD

Pathways of the targets
  Chemokine signaling pathway (hsa04062)
  PI3K-Akt signaling pathway (hsa04151)

Class
  Antineoplastic
  DG03139  PI3K inhibitor

Classification
  Drug groups > Antineoplastic > DG03139  PI3K inhibitor > DG02995  Nemiralisib
  Target-based classification of drugs > Enzymes > Transferases (EC2) > Phosphotransferase > PIK3CD

Comment
  Chemical structure group: DG02995

Cross-references
  CAS: 1254036-71-9
  PubChem: 384585245
  PDB-CCD: VVX[PDBj]
